EC 2.3.1.B28: galactosamine-1-phosphate N-acetyltransferase (BRENDA)
Reaction: acetyl-CoA + alpha-D-galactosamine 1-phosphate = CoA + N-acetyl-alpha-D-galactosamine 1-phosphate
Class: Transferases > Acyltransferases > Transferring groups other than aminoacyl groups
Synonyms: Gal-1-P AcTase, galactosamine-1-phosphate acetyltransferase, ST0452